Possible Homo sapiens genes, matched automatically to the figure's text: CLOCK, CMIP, BCR, NFIL3, S1PR1, CCR7, CCL21, IL10

Caption: Regulation of lymphocyte behaviors and functions by the circadian clock. Circadian rhythms of lymphocyte behaviors and functions are regulated by the circadian clock at diverse aspects such as circulation of lymphocyte populations, recruitment, and egress to lymph nodes, tissue infiltration, cell differentiation, and maturation, as well as the release of cytokines, perforin, granzyme B and immune responses. The rhythmicity of these behaviors and functions are driven by clocks via different pathways such as the CCR7/CCL21 axis, CMIP, NF‐κB, S1pr1, and C1q. BCR, B‐cell receptor; CCR, CC chemokine receptor; CMIP, c‐Maf inducing protein; Nfil3, nuclear factor interleukin‐3; NK, natural killer; RORγt, retinoid‐related orphan receptor gamma t; S1pr1, sphingosine 1‐phosphate receptor 1; TH17, T helper 17
Paper: The role of circadian clock in regulating cell functions: implications for diseases. Yanke Lin, et al. MedComm (2020). 2024 Mar;5(3). PMC10925886, F4
Pathway figure: Lymphocyte behaviors and functions by the circadian clock
